Isopentenyl diphosphate biosynthesis via DXP pathway in Pseudomonas paraeruginosa (strain DSM 24068 / PA7) (Pseudomonas aeruginosa (strain PA7))

Class: Isoprenoid biosynthesis

Sub-pathway: isopentenyl diphosphate from 1-deoxy-D-xylulose 5-phosphate
Step 1 of 6: 1-deoxy-D-xylulose 5-phosphate reductoisomerase, gene dxr (PSPA7_1489), UniProt A6V1D8, EC 1.1.1.267
  1-deoxy-D-xylulose 5-phosphate + NADPH + H(+) => 2-C-methyl-D-erythritol 4-phosphate + NADP(+) [RHEA:13717]
  Cofactors: Mg(2+), Mn(2+)
  Function: Catalyzes the NADPH-dependent rearrangement and reduction of 1-deoxy-D-xylulose-5-phosphate (DXP) to 2-C-methyl-D-erythritol 4-phosphate (MEP).
  Evidence for the pathway: by sequence model
Step 2 of 6: 2-C-methyl-D-erythritol 4-phosphate cytidylyltransferase, gene ispD (PSPA7_1506), UniProt A6V1F5, EC 2.7.7.60
  2-C-methyl-D-erythritol 4-phosphate + CTP + H(+) = 4-CDP-2-C-methyl-D-erythritol + diphosphate [RHEA:13429]
  Function: Catalyzes the formation of 4-diphosphocytidyl-2-C-methyl-D-erythritol from CTP and 2-C-methyl-D-erythritol 4-phosphate (MEP).
  Evidence for the pathway: by sequence model
Step 3 of 6: 4-diphosphocytidyl-2-C-methyl-D-erythritol kinase, gene ispE (PSPA7_5318), UniProt A6VC65, EC 2.7.1.148
  4-CDP-2-C-methyl-D-erythritol + ATP = 4-CDP-2-C-methyl-D-erythritol 2-phosphate + ADP + H(+) [RHEA:18437]
  Function: Catalyzes the phosphorylation of the position 2 hydroxy group of 4-diphosphocytidyl-2C-methyl-D-erythritol.
  Evidence for the pathway: by sequence model
Step 4 of 6: 2-C-methyl-D-erythritol 2,4-cyclodiphosphate synthase, gene ispF (PSPA7_1512), UniProt A6V1G1, EC 4.6.1.12
  4-CDP-2-C-methyl-D-erythritol 2-phosphate = 2-C-methyl-D-erythritol 2,4-cyclic diphosphate + CMP [RHEA:23864]
  Cofactors: a divalent metal cation
  Evidence for the pathway: by sequence model
Step 5 of 6: 4-hydroxy-3-methylbut-2-en-1-yl diphosphate synthase (flavodoxin), gene ispG (PSPA7_1311), UniProt A6V0W0, EC 1.17.7.3
  (2E)-4-hydroxy-3-methylbut-2-enyl diphosphate + oxidized [flavodoxin] + H2O + 2 H(+) = 2-C-methyl-D-erythritol 2,4-cyclic diphosphate + reduced [flavodoxin] [RHEA:43604]
  Cofactors: [4Fe-4S] cluster
  Function: Converts 2C-methyl-D-erythritol 2,4-cyclodiphosphate (ME-2,4cPP) into 1-hydroxy-2-methyl-2-(E)-butenyl 4-diphosphate.
  Evidence for the pathway: by sequence model
